LIPF (Homo sapiens): relations recorded in Comparative Toxicogenomics Database

LIPF controls consumption of triglyceride [PMID 1379598, 1783385, 2066663, 2318975, 2753032, 3304425 and 9 more].
LIPF is affected by benzo[a]pyrene [PMID 27901495]; orlistat [PMID 11408251, 12381337]; paracetamol [PMID 22230336]; valproic acid [PMID 29154799].